MNXR180575: JM_Cre_646

Reaction: L-proline [side 1] + ATP [side 2] = L-proline [side 2] + ADP [side 2]
Not balanced or not checked. Transport between compartments.
Compounds:
- L-proline (MNXM114; chebi:60039), C5H9NO2, charge 0, SMILES O=C([O-])[C@@H]1CCC[NH2+]1
- ATP (MNXM3; chebi:30616), C10H12N5O13P3, charge -4, SMILES NC1=NC=NC2=C1N=CN2[C@@H]1O[C@H](COP(=O)([O-])OP(=O)([O-])OP(=O)([O-])[O-])[C@@H](O)[C@H]1O
- ADP (MNXM40333; chebi:456216), C10H12N5O10P2, charge -3, SMILES NC1=NC=NC2=C1N=CN2[C@@H]1O[C@H](COP(=O)([O-])OP(=O)([O-])[O-])[C@@H](O)[C@H]1O

The same reaction in each source database:
- ModelSEED rxn34126 (JM_Cre_646): ATP [inside] + Proline [outside] = ADP [inside] + Proline [inside]
